Calcitriol
Mus musculus, Comparative Toxicogenomics Database, MeSH D002117

Calcitriol results in increased expression of mRNA:
- Abcc3, Cyp3a11, S100g, Sult2a2 (PMID 15824121)
- Eqtn, Prss21, Spaca1, Zpbp (PMID 36321694)
- Calb1, Slc8a1, Trpv5 (PMID 16857747)
- Med1, Med13, Med14 (PMID 16324150)
- Bglap, Spp1 (PMID 16889531)
- Col1a1, Tnfrsf11b (PMID 16813520)
- Cyp24a1 (PMID 10694374)
- Ednrb (PMID 12230499)
- Fgf23 (PMID 16020653)
- Lrp5 (PMID 17293108)
- Nphs1 (PMID 16820792)
- Tnfsf11 (PMID 11113387)
- Tslp (PMID 16880407)
- Vdr (PMID 17035339)

Calcitriol results in decreased expression of protein:
- Bax, Cdkn1a, Cdkn1b, Trp53 (PMID 38725370)
- Il1a, Il1b, Il2 (PMID 2525134)
- Ifng, Il12b (PMID 15939587)
- Cebpb (PMID 16467308)
- Fabp4 (PMID 17959142)
- Kit (PMID 8931875)
- Nos2 (PMID 17600374)
- Odc1 (PMID 9224728)
- Pparg (PMID 15036392)

Calcitriol results in decreased expression of mRNA:
- Cebpa, Fabp4, Fas, Lpl, Srebf1 (PMID 16368784)
- Bglap, Runx2 (PMID 17293108)
- Cebpb (PMID 16467308)
- Kit (PMID 8931875)
- Mepe (PMID 11414762)
- Pparg (PMID 15036392)
- Ptn (PMID 21153232)

Calcitriol affects the localization of protein:
- Crebbp, Ep300, Med1, Ncoa1, Ncoa2, Ncoa3, Rxra, Vdr (PMID 15647825)

Calcitriol results in increased expression of protein:
- Bcl2l1 (PMID 38725370)
- Fgf23 (PMID 16020653)
- Runx1t1 (PMID 16467308)
- Vdr (PMID 16368784)

Calcitriol affects the expression of mRNA:
- Casp8, Eif2ak4, Gfap (PMID 15138306)
- Cyp24a1 (PMID 17244627)

Calcitriol results in increased expression of:
- Bcl2, Ngf, Stat3 (PMID 19603526)

Calcitriol affects the expression of protein:
- Cyp24a1, Cyp27b1 (PMID 11796525)
- Rxra (PMID 16368784)

Calcitriol results in increased activity of protein:
- Cyp24a1 (PMID 10694374)
- Dio2 (PMID 15471965)
- Vdr (PMID 17997857)

Calcitriol results in decreased activity of protein:
- Foxo1 (PMID 29962435)

Calcitriol results in decreased secretion of protein:
- Mcpt1 (PMID 17035339)

Calcitriol results in decreased expression of:
- Pcna (PMID 19603526)

Calcitriol results in increased activity of promoter:
- Spp1 (PMID 10777672)

Calcitriol results in decreased degradation of protein:
- Vdr (PMID 16467308)

Interactions in context:
- Calcitriol promotes the reaction [Curcumin inhibits the reaction [Paclitaxel results in increased expression of ABCB1 protein]] (PMID 31628941)
- [Curcumin co-treated with Calcitriol] inhibits the reaction [Paclitaxel results in increased expression of ABCB1 protein] (PMID 31628941)
- Calcitriol inhibits the reaction [Bleomycin results in increased phosphorylation of ACT1 protein] (PMID 26520185)
- Calcitriol inhibits the reaction [Bleomycin results in increased expression of ACTA2 protein] (PMID 26520185)
- 2-(4-morpholinyl)-8-phenyl-4H-1-benzopyran-4-one inhibits the reaction [[Glucose co-treated with Calcitriol] results in increased phosphorylation of AKT1 protein] (PMID 33450223)
- [Glucose co-treated with Calcitriol] results in increased phosphorylation of AKT1 protein (PMID 33450223)
- [Calcitriol co-treated with Curcumin] inhibits the reaction [Paclitaxel results in decreased expression of ALDH1A1 protein] (PMID 31628941)
- 2-(4-morpholinyl)-8-phenyl-4H-1-benzopyran-4-one inhibits the reaction [Calcitriol inhibits the reaction [Glucose results in decreased expression of ALPL protein]] (PMID 33450223)
- Calcitriol inhibits the reaction [Glucose results in decreased expression of ALPL mRNA] (PMID 33450223)
- FOXO1 protein inhibits the reaction [Calcitriol inhibits the reaction [Glucose results in decreased expression of ALPL mRNA]] (PMID 33450223)
- Sirolimus inhibits the reaction [Calcitriol inhibits the reaction [Glucose results in decreased expression of ALPL mRNA]] (PMID 33450223)
- Calcitriol inhibits the reaction [bisphenol A results in increased expression of BAX protein] (PMID 38725370)
- Calcitriol inhibits the reaction [bisphenol A results in decreased expression of BCL2L1 protein] (PMID 38725370)
- 2-(4-morpholinyl)-8-phenyl-4H-1-benzopyran-4-one inhibits the reaction [Calcitriol inhibits the reaction [Glucose results in increased expression of BECN1 protein]] (PMID 33450223)
- [Calcitriol co-treated with bisphenol A] results in increased expression of BECN1 protein (PMID 38725370)
- Calcitriol inhibits the reaction [Glucose results in increased expression of BECN1 protein] (PMID 33450223)
- FOXO1 protein inhibits the reaction [Calcitriol inhibits the reaction [Glucose results in increased expression of BECN1 protein]] (PMID 33450223)
- 2-(4-morpholinyl)-8-phenyl-4H-1-benzopyran-4-one inhibits the reaction [Calcitriol inhibits the reaction [Glucose results in decreased expression of BGLAP protein]] (PMID 33450223)
- Calcitriol inhibits the reaction [Glucose results in decreased expression of BGLAP mRNA] (PMID 33450223)
- Calcitriol inhibits the reaction [[Streptozocin co-treated with Dietary Fats] results in decreased expression of BGLAP protein] (PMID 33450223)
- FOXO1 protein inhibits the reaction [Calcitriol inhibits the reaction [Glucose results in decreased expression of BGLAP mRNA]] (PMID 33450223)
- Sirolimus inhibits the reaction [Calcitriol inhibits the reaction [Glucose results in decreased expression of BGLAP mRNA]] (PMID 33450223)
- Calcitriol inhibits the reaction [Ethanol results in increased activity of CASP3 protein] (PMID 22892342)
- Calcitriol inhibits the reaction [Bleomycin results in increased expression of CCL2 mRNA] (PMID 26520185)
- Calcitriol inhibits the reaction [Bleomycin results in increased expression of CCL3 mRNA] (PMID 26520185)
- Calcitriol inhibits the reaction [bisphenol A results in increased expression of CDKN1A protein] (PMID 38725370)
- [Calcitriol results in increased expression of RUNX1T1 protein] which results in decreased activity of CEBPB protein (PMID 16467308)
- Calcitriol inhibits the reaction [1-Methyl-3-isobutylxanthine results in increased expression of CFD mRNA] (PMID 9564879)
- Calcitriol promotes the reaction [CREBBP protein binds to CYP24A1 promoter] (PMID 15647825)
- Calcitriol promotes the reaction [CREBBP protein binds to SPP1 promoter] (PMID 15647825)
- Calcitriol inhibits the reaction [Dexamethasone results in increased expression of CTSL mRNA] (PMID 29962435)
- Calcitriol inhibits the reaction [Bleomycin results in increased expression of CXCL2 mRNA] (PMID 26520185)
- Calcitriol affects the expression of and affects the activity of CYP24A1 protein (PMID 17244627)
- Calcitriol promotes the reaction [EP300 protein binds to CYP24A1 promoter] (PMID 15647825)
- Calcitriol promotes the reaction [MED1 protein binds to CYP24A1 promoter] (PMID 15647825)
- Calcitriol promotes the reaction [NCOA1 protein binds to CYP24A1 promoter] (PMID 15647825)
- Calcitriol promotes the reaction [NCOA2 protein binds to CYP24A1 promoter] (PMID 15647825)
- Calcitriol promotes the reaction [NCOA3 protein binds to CYP24A1 promoter] (PMID 15647825)
- Calcitriol promotes the reaction [RXRA protein binds to CYP24A1 promoter] (PMID 15647825)
- Calcitriol promotes the reaction [VDR protein binds to CYP24A1 promoter] (PMID 15647825)
- CYP24A1 protein results in increased susceptibility to Calcitriol (PMID 17244627)
- Ketoconazole promotes the reaction [Calcitriol results in increased expression of CYP24A1 mRNA] (PMID 18840526)
- Calcitriol promotes the reaction [EP300 protein binds to SPP1 promoter] (PMID 15647825)
- Calcitriol inhibits the reaction [1-Methyl-3-isobutylxanthine results in increased expression of FABP4 mRNA] (PMID 9564879)
- Calcitriol promotes the reaction [pregna-4,17-diene-3,16-dione results in decreased expression of FABP4 protein] (PMID 17959142)
- pregna-4,17-diene-3,16-dione promotes the reaction [Calcitriol results in decreased expression of FABP4 protein] (PMID 17959142)
- Calcitriol inhibits the reaction [Dexamethasone results in increased expression of FBXO32 mRNA] (PMID 29962435)
- [Calcitriol co-treated with Phosphates] results in increased expression of FGF23 mRNA (PMID 15671080)
- PHEX protein inhibits the reaction [FGF23 protein results in decreased abundance of Calcitriol] (PMID 16449303)
- 2-(4-morpholinyl)-8-phenyl-4H-1-benzopyran-4-one inhibits the reaction [Calcitriol inhibits the reaction [Glucose results in decreased phosphorylation of and affects the localization of FOXO1 protein]] (PMID 33450223)
- Calcitriol inhibits the reaction [Glucose results in decreased phosphorylation of and affects the localization of FOXO1 protein] (PMID 33450223)
- FOXO1 protein inhibits the reaction [Calcitriol inhibits the reaction [Glucose results in decreased expression of RUNX2 mRNA]] (PMID 33450223)
- FOXO1 protein inhibits the reaction [Calcitriol inhibits the reaction [Glucose results in decreased expression of RUNX2 protein]] (PMID 33450223)
- Calcitriol inhibits the reaction [perfluorooctane sulfonic acid results in increased expression of HMOX1 protein] (PMID 36321694)
- Calcitriol inhibits the reaction [Bleomycin results in increased expression of IL1B mRNA] (PMID 26520185)
- Calcitriol inhibits the reaction [Bleomycin results in increased expression of IL6 mRNA] (PMID 26520185)
- LEP protein results in decreased abundance of Calcitriol (PMID 14657008)
- Troglitazone inhibits the reaction [Calcitriol results in decreased expression of LPL mRNA] (PMID 16368784)
- Calcitriol promotes the reaction [VDR protein binds to LRP5 enhancer] (PMID 17293108)
- Calcitriol promotes the reaction [bisphenol A results in increased expression of MAP1LC3B protein] (PMID 38725370)
- Calcitriol promotes the reaction [MED1 protein binds to SPP1 promoter] (PMID 15647825)
- MED1 protein promotes the reaction [Calcitriol results in increased activity of VDR protein] (PMID 16324150)
- Calcitriol promotes the reaction [NCOA1 protein binds to SPP1 promoter] (PMID 15647825)
- Calcitriol promotes the reaction [NCOA2 protein binds to SPP1 promoter] (PMID 15647825)
- Calcitriol promotes the reaction [NCOA3 protein binds to SPP1 promoter] (PMID 15647825)
- Calcitriol inhibits the reaction [perfluorooctane sulfonic acid results in increased expression of NFE2L2 protein] (PMID 36321694)
- Calcitriol inhibits the reaction [Bleomycin results in increased expression of RELA protein] (PMID 26520185)
- 2-(4-morpholinyl)-8-phenyl-4H-1-benzopyran-4-one inhibits the reaction [Calcitriol inhibits the reaction [Glucose results in decreased expression of RUNX2 protein]] (PMID 33450223)
- Calcitriol inhibits the reaction [Glucose results in decreased expression of RUNX2 mRNA] (PMID 33450223)
- Calcitriol inhibits the reaction [Glucose results in decreased expression of RUNX2 protein] (PMID 33450223)
- Sirolimus inhibits the reaction [Calcitriol inhibits the reaction [Glucose results in decreased expression of RUNX2 mRNA]] (PMID 33450223)
- Sirolimus inhibits the reaction [Calcitriol inhibits the reaction [Glucose results in decreased expression of RUNX2 protein]] (PMID 33450223)
- Calcitriol promotes the reaction [RXRA protein binds to SPP1 promoter] (PMID 15647825)
- Calcitriol promotes the reaction [VDR protein binds to SPP1 promoter] (PMID 15647825)
- zinc chloride promotes the reaction [Calcitriol results in increased activity of SPP1 promoter] (PMID 10777672)
- Calcitriol inhibits the reaction [Bleomycin results in increased expression of TGFB1 mRNA] (PMID 26520185)
- Calcitriol inhibits the reaction [Bleomycin results in increased expression of TNF mRNA] (PMID 26520185)
- Calcitriol inhibits the reaction [Okadaic Acid results in increased expression of TNF protein] (PMID 10757128)
- menatetrenone inhibits the reaction [Calcitriol results in increased expression of TNFSF11 mRNA] (PMID 11113387)
- Calcitriol inhibits the reaction [bisphenol A results in increased expression of TP53 protein] (PMID 38725370)
- TRPM7 gene mutant form results in increased abundance of Calcitriol (PMID 30770447)
- [BMS 961 co-treated with Calcitriol] results in increased expression of TSLP mRNA (PMID 16880407)
- Calcitriol binds to and results in increased activity of VDR protein mutant form (PMID 21291553)
- Calcitriol inhibits the reaction [bisphenol A results in decreased expression of VDR protein] (PMID 38725370)
- Calcitriol results in increased expression of and results in decreased degradation of VDR protein (PMID 16467308)
- pregna-4,17-diene-3,16-dione promotes the reaction [Calcitriol results in increased expression of VDR protein] (PMID 17959142)
- VDR results in increased susceptibility to Calcitriol (PMID 17035339)

Effects on cell and tissue processes:
- Calcitriol inhibits the reaction [1-Methyl-3-isobutylxanthine results in increased adipose tissue development], in Bone Marrow, Stromal Cells, Cells, Cultured (PMID 9564879)
- Calcitriol inhibits the reaction [1-Methyl-3-isobutylxanthine results in increased adipose tissue development], in Bone Marrow, Stromal Cells, Cell Line (PMID 9564879)
- Calcitriol inhibits the reaction [Hydrocortisone results in increased adipose tissue development], in Bone Marrow, Stromal Cells, Cells, Cultured (PMID 9564879)
- Calcitriol inhibits the reaction [Hydrocortisone results in increased adipose tissue development], in Bone Marrow, Stromal Cells, Cell Line (PMID 9564879)
- Calcitriol inhibits the reaction [Indomethacin results in increased adipose tissue development], in Bone Marrow, Stromal Cells, Cells, Cultured (PMID 9564879)
- Calcitriol inhibits the reaction [Indomethacin results in increased adipose tissue development], in Bone Marrow, Stromal Cells, Cell Line (PMID 9564879)
- Calcitriol results in decreased adipose tissue development, in Bone Marrow (PMID 15036392)
- Calcitriol results in decreased adipose tissue development, in 3T3-L1 Cells (PMID 16368784, 16467308)
- Troglitazone inhibits the reaction [Calcitriol results in decreased adipose tissue development], in 3T3-L1 Cells (PMID 16368784)
- Calcitriol inhibits the reaction [Glucose results in decreased alkaline phosphatase activity], in Skull, Osteoblasts, Cells, Cultured (PMID 33450223)
- FOXO1 protein inhibits the reaction [Calcitriol inhibits the reaction [Glucose results in decreased alkaline phosphatase activity]], in Skull, Osteoblasts, Cells, Cultured (PMID 33450223)
- Calcitriol inhibits the reaction [Cyclophosphamide results in increased apoptotic process], in Hair Follicle, Keratinocytes (PMID 9764839)
- Calcitriol inhibits the reaction [Tocopherols results in increased apoptotic process], in Embryo, Mammalian, Fibroblasts (PMID 12791509)
- [Calcitriol results in decreased abundance of and results in decreased localization of Calcium] inhibits the reaction [UCP2 protein results in increased apoptotic process], in 3T3-L1 Cells (PMID 15231722)
- [Calcitriol results in increased abundance of and results in increased localization of Calcium] which results in increased apoptotic process, in 3T3-L1 Cells, Mitochondria (PMID 15231722)
- Calcitriol results in increased apoptotic process, in 3T3-L1 Cells (PMID 15231722, 17959142)
- Calcitriol results in increased apoptotic process, in Bone Marrow, Mast Cells (PMID 17035339)
- Calcitriol results in increased apoptotic process, in Central Nervous System, T-Lymphocytes (PMID 17600374)
- Calcitriol results in increased apoptotic process, in Spleen, T-Lymphocytes (PMID 17600374)
- pregna-4,17-diene-3,16-dione promotes the reaction [Calcitriol results in increased apoptotic process], in 3T3-L1 Cells (PMID 17959142)
- Calcitriol inhibits the reaction [[Glucose results in increased autophagy] which results in increased autolysosome], in Skull, Osteoblasts, Cells, Cultured (PMID 33450223)
- FOXO1 protein inhibits the reaction [Calcitriol inhibits the reaction [[Glucose results in increased autophagy] which results in increased autolysosome]], in Skull, Osteoblasts, Cells, Cultured (PMID 33450223)
- Sirolimus inhibits the reaction [Calcitriol inhibits the reaction [[Glucose results in increased autophagy] which results in increased autolysosome]], in Skull, Osteoblasts, Cells, Cultured (PMID 33450223)
- Calcitriol inhibits the reaction [Glucose results in increased autophagosome assembly], in Skull, Osteoblasts, Cells, Cultured (PMID 33450223)
- FOXO1 protein inhibits the reaction [Calcitriol inhibits the reaction [Glucose results in increased autophagosome assembly]], in Skull, Osteoblasts, Cells, Cultured (PMID 33450223)
- Sirolimus inhibits the reaction [Calcitriol inhibits the reaction [Glucose results in increased autophagosome assembly]], in Skull, Osteoblasts, Cells, Cultured (PMID 33450223)
- 3-methyladenine inhibits the reaction [Calcitriol results in increased autophagy], in Macrophages (PMID 19748465)
- Calcitriol results in increased autophagy, in Macrophages (PMID 19748465)
- Calcitriol inhibits the reaction [Poly I-C results in decreased behavioral fear response] (PMID 28316773)
- Calcitriol inhibits the reaction [[Streptozocin co-treated with Dietary Fats] results in decreased bone mineralization], in Femur (PMID 33450223)
- Calcitriol inhibits the reaction [[Streptozocin co-treated with Dietary Fats] affects bone trabecula formation], in Femur (PMID 33450223)
- [Tetrachlorodibenzodioxin results in increased calcitriol biosynthetic process from calciol] which results in increased secretion of Calcitriol, in Serum (PMID 29673856)
- Calcitriol inhibits the reaction [IL3 results in increased cell differentiation], in Bone Marrow Cells (PMID 17035339)
- Calcitriol inhibits the reaction [INHBA protein results in increased cell differentiation], in Myeloid Progenitor Cells, Cell Line, Tumor (PMID 9224728)
- Calcitriol results in decreased cell differentiation, in Bone Marrow, Mast Cells (PMID 17035339)
- Calcitriol results in increased cell differentiation, in Neurons, Cell Line, Tumor (PMID 19603526)
- Calcitriol affects the reaction [INHBA protein results in decreased cell population proliferation], in Myeloid Progenitor Cells, Cell Line, Tumor (PMID 9224728)
- Calcitriol inhibits the reaction [IL2 protein results in increased cell population proliferation], in Thymocytes (PMID 3492067)
- Calcitriol results in decreased cell population proliferation, in Bone Marrow, Mast Cells (PMID 17035339)
- Calcitriol results in decreased cell population proliferation, in T-Lymphocytes, Cell Line (PMID 2525134)
- Calcitriol results in decreased cell population proliferation, in Thymocytes (PMID 3002965, 3492067)
- Calcitriol results in decreased cell population proliferation, in Bone and Bones, Cells, Cultured (PMID 6689138)
- Calcitriol results in decreased cell population proliferation, in Mast Cells (PMID 8931875)
- Calcitriol results in decreased cell population proliferation, in Neurons, Cell Line, Tumor (PMID 19603526)
- Calcitriol results in increased cell population proliferation, in Lymphocytes, Cell Line, Tumor (PMID 3017543)
- Calcitriol results in increased cell redox homeostasis, in Testis (PMID 36321694)
- [Calcitriol results in increased cell redox homeostasis] which results in increased abundance of Antioxidants, in Testis (PMID 36321694)
- Calcitriol inhibits the reaction [Glucose results in decreased cellular metabolic process], in Skull, Osteoblasts, Cells, Cultured (PMID 33450223)
- FOXO1 protein inhibits the reaction [Calcitriol inhibits the reaction [Glucose results in decreased cellular metabolic process]], in Skull, Osteoblasts, Cells, Cultured (PMID 33450223)
- Sirolimus inhibits the reaction [Calcitriol inhibits the reaction [Glucose results in decreased cellular metabolic process]], in Skull, Osteoblasts, Cells, Cultured (PMID 33450223)
- Calcitriol inhibits the reaction [perfluorooctane sulfonic acid results in increased glutathione metabolic process], in Testis (PMID 36321694)
- Calcitriol inhibits the reaction [[perfluorooctane sulfonic acid results in increased glutathione metabolic process] which results in increased abundance of Glutathione Disulfide], in Testis (PMID 36321694)
- Calcitriol inhibits the reaction [Calcimycin results in increased histamine secretion mediated by immunoglobulin], in Mast Cells, Cell Line (PMID 8931875)
- Calcitriol inhibits the reaction [Poly I-C results in decreased learning or memory] (PMID 28316773)
- Calcitriol inhibits the reaction [Bleomycin results in increased leukocyte migration involved in inflammatory response], in Lung (PMID 26520185)
- Calcitriol promotes the reaction [pregna-4,17-diene-3,16-dione results in decreased lipid biosynthetic process], in 3T3-L1 Cells (PMID 17959142)
- Calcitriol results in decreased lipid biosynthetic process, in 3T3-L1 Cells (PMID 17959142)
- pregna-4,17-diene-3,16-dione promotes the reaction [Calcitriol results in decreased lipid biosynthetic process], in 3T3-L1 Cells (PMID 17959142)
- Calcitriol results in increased macrophage activation, in Macrophages (PMID 2584714)
- Calcitriol inhibits the reaction [[Paclitaxel co-treated with Curcumin] results in increased necrotic cell death], in Ascitic Fluid, Tumor Cells, Cultured (PMID 31628941)
- Calcitriol results in increased necrotic cell death, in Ascitic Fluid, Tumor Cells, Cultured (PMID 31628941)
- Calcitriol results in increased negative regulation of apoptotic process, in Testis, Leydig Cells (PMID 38725370)
- Calcitriol inhibits the reaction [perfluorooctane sulfonic acid results in increased negative regulation of organ growth], in Testis (PMID 36321694)
- Calcitriol inhibits the reaction [perfluorooctane sulfonic acid results in increased negative regulation of organ growth], in Epididymis (PMID 36321694)
- Calcitriol inhibits the reaction [Glucose results in decreased ossification], in Skull, Osteoblasts, Cells, Cultured (PMID 33450223)
- Calcitriol inhibits the reaction [[Streptozocin co-treated with Dietary Fats] results in increased osteoclast proliferation], in Femur, Osteoclasts (PMID 33450223)
- Calcitriol results in increased positive regulation of cell population proliferation, in Testis, Leydig Cells (PMID 38725370)
- alisol B inhibits the reaction [Calcitriol results in increased positive regulation of osteoclast development], in Osteoblasts (PMID 20412788)
- Calcitriol results in increased positive regulation of osteoclast development, in Osteoblasts (PMID 20412788)
- 2-(4-morpholinyl)-8-phenyl-4H-1-benzopyran-4-one inhibits the reaction [Calcitriol inhibits the reaction [Glucose results in increased protein lipidation]], in Skull, Osteoblasts, Cells, Cultured (PMID 33450223)
- Calcitriol inhibits the reaction [Glucose results in increased protein lipidation], in Skull, Osteoblasts, Cells, Cultured (PMID 33450223)
- FOXO1 protein inhibits the reaction [Calcitriol inhibits the reaction [Glucose results in increased protein lipidation]], in Skull, Osteoblasts, Cells, Cultured (PMID 33450223)
- Calcitriol inhibits the reaction [[Glucose affects reactive oxygen species metabolic process] which results in increased abundance of Reactive Oxygen Species], in Skull, Osteoblasts, Cells, Cultured (PMID 33450223)
- Calcitriol inhibits the reaction [UCP2 protein results in decreased regulation of mitochondrial membrane potential], in 3T3-L1 Cells (PMID 15231722)
- [epigallocatechin gallate affects response to arsenic-containing substance] which affects the abundance of Calcitriol, in Blood (PMID 37797956)
- [[Quercetin affects response to arsenic-containing substance] which results in increased abundance of Arsenic] which affects the abundance of Calcitriol, in Blood (PMID 37797956)
- [Resveratrol affects response to arsenic-containing substance] which affects the abundance of Calcitriol, in Serum (PMID 37797956)
- [tannic acid affects response to arsenic-containing substance] which affects the abundance of Calcitriol, in Serum (PMID 37797956)
- Calcitriol inhibits the reaction [perfluorooctane sulfonic acid results in decreased seminiferous tubule development], in Testis (PMID 36321694)
- Calcitriol inhibits the reaction [Poly I-C results in decreased social behavior] (PMID 28316773)
- Calcitriol inhibits the reaction [perfluorooctane sulfonic acid results in decreased spermatid development], in Epididymis (PMID 36321694)
- [Folic Acid affects vitamin D metabolic process] which results in increased abundance of Calcitriol, in Plasma (PMID 30405444)
